MNXR197683: protoporphyrinogen IX dehydrogenase (quinone)

Reaction: protoporphyrin IX + 3 a menaquinol = protoporphyrinogen IX + 3 a menaquinone
Not balanced or not checked.
Compounds:
- protoporphyrin IX (MNXM1364476; chebi:57306), C34H32N4O4, charge -2, SMILES C=CC1=C(C)C2=N/C1=C\C1=C(C)C(CCC(=O)[O-])=C(/C=C3\N=C(/C=C4\N/C(=C\2)C(C=C)=C4C)C(C)=C3CCC(=O)[O-])N1
- a menaquinol (MNXM736185; metacycM:Menaquinols), C16H17O2*, charge 0, SMILES [*]C/C(C)=C/CC1=C(C)C(O)=C2C=CC=CC2=C1O
- protoporphyrinogen IX (MNXM351; chebi:57307), C34H38N4O4, charge -2, SMILES C=CC1=C2CC3=C(C)C(C=C)=C(CC4=C(C)C(CCC(=O)[O-])=C(CC5=C(CCC(=O)[O-])C(C)=C(CC(=C1C)N2)N5)N4)N3
- a menaquinone (MNXM732747; metacycM:Menaquinones), C16H15O2*, charge 0, SMILES [*]C/C(C)=C/CC1=C(C)C(=O)C2=CC=CC=C2C1=O
EC numbers: 1.3.5.3 (protoporphyrinogen IX dehydrogenase (quinone))

The same reaction in each source database:
- MetaCyc RXN0-6259: 3 a menaquinol + protoporphyrin IX <= 3 a menaquinone + protoporphyrinogen IX
